hsa-miR-3614-5p
Mus musculus, miRTarBase

Content: experimentally tested microRNA to target interactions; genes are those of the organism named

Weak evidence from HITS-CLIP聽, PMID 24038734 (1):
Gnl1
